Curated chemical-gene interactions, Comparative Toxicogenomics Database
Organism: Mus musculus

Interactions in context:
- the compound inhibits the reaction [Ceruletide results in increased expression of ACTA2 mRNA] (PMID 38113986)
- the compound inhibits the reaction [Ceruletide results in increased expression of ACTA2 protein] (PMID 38113986)
- the compound inhibits the reaction [Ceruletide results in increased expression of IL6 protein] (PMID 38113986)
- the compound inhibits the reaction [Ceruletide results in increased expression of PDGFBB protein] (PMID 38113986)
- [the compound co-treated with Ceruletide] results in decreased expression of SMAD2 protein (PMID 38113986)
- the compound inhibits the reaction [Ceruletide results in increased expression of SMAD3 protein] (PMID 38113986)
- the compound inhibits the reaction [Ceruletide results in increased expression of TGFB1 protein] (PMID 38113986)
- the compound inhibits the reaction [Ceruletide results in increased expression of TNF protein] (PMID 38113986)

Effects on cell and tissue processes:
- the compound inhibits the reaction [Ceruletide results in increased positive regulation of connective tissue replacement involved in inflammatory response wound healing], in Pancreas (PMID 38113986)

Compound: Shuangshen (MeSH C000722512)
